Relations of Homo sapiens KRTAP19-3 in Comparative Toxicogenomics Database, through Pathway Commons

KRTAP19-3 is affected by Resveratrol [PMID 23557933]; benzo[a]pyrene [PMID 27901495]; valproic acid [PMID 29154799].